# The DUF401 (DUF401) Family (TC 9.B.408)

Transporter Classification Database family. Class 9: Incompletely Characterized Transport Systems; subclass 9.B: Putative transport proteins.

The DUF401 (DUF401) Family

This family consists of proteins of unknown function that have about 400 aas and about 12 TMSs.They may have distant relationships with the DMT superfamily, especially 2.A.7.28.5, 7, and 4, with comparison scrores of 0.0007, 0.002 and 0.019. They might have 5 + 2 + 5 TMS arrangements.